# Octocrylene (USP)
KEGG drug D05227
Also called: Octocrilene (INN)

Properties
- Formula: C24H27NO2
- Exact mass: 361.2042
- Mol weight: 361.48

Efficacy
- Ultraviolet screen

Comment
- Component of Anthelios SX (TN)

Cross-references
- CAS: 6197-30-4
- PubChem: 47206946
- LigandBox: D05227
- NIKKAJI: J8.358E
